SynGO synapse annotation of Rpl6
Organism: Mus musculus
Type: Gene Ontology causal activity model
Rationale: 18/5/2018 Pim rule: NAS_CPLX_1 rationale: Ribosomes are present in the axonal compartment (Fig.1, RL22 used as marker protein using the RiboTag mouse line; electron and fluorescence microscopy) and protein translation is shown to occur in this compartment (PMID:27321671). RL6 is a generally accepted constituent of the ribosome. No functions of RL6 are known independent from the ribosomal complex. Inference to term "translation (GO:0006412)" occurs_in "presynapse (GO:0098793)" is trivial. C_ref CC: SynGO ID #1681 ("presynaptic ribosome") P_inf CC: SynGO ID #607 P_inf CC additional: - Bayes et al.(2012), PMID:23071613, TableS1, prep:psd - Distler et al.(2014), PMID:25211037, Table S1, prep:synapse - Collins et al.(2006), PMID:16635246, consensus, prep:psd Complex membership: RL6 protein is a fixed member of the 60S ribosomal subunit complex. - Shown in crystal structure (PMID:28138070, see Fig.1, name: el6) - GO annotations to "structural constituent of ribosome (GO:0003735)" (ISO and IEA). Experimental description: Here we present a large-scale proteomic analysis of the postsynaptic proteome (PSP) of mouse brain. p.17
Gene products: Rpl6

Annotated activities:
1. activity of Rpl6 [author statement without traceable support: PMID 16635246]
   part of: translation at presynapse [PMID 16635246]